Regulon: NarP regulon
Organism: Shewanella sp W3-18-1
Source: RegPrecise 3
Regulator type: Transcription factor
Regulation mode: activator (repressor)
Size: 35 genes in 16 operons
Method: comparative genomics reconstruction; positions are relative to the first gene's start codon
Biological process: Nitrate and nitrite respiration
Effector: Nitrite; Nitrate
Regulator family: LuxR
Regulator locus tag: Sputw3181_3488
Regulog: NarP - Shewanellaceae

Regulated operons:
- napE2-napD2-napA2-napB2-napC2. Site: TACCGATTTGGAGGTA at -145 (score 4.4). Genes: napE2 (Sputw3181_2107): Periplasmic nitrate reductase component NapE; napD2 (Sputw3181_2106): Periplasmic nitrate reductase component NapD; napA2 (Sputw3181_2105): Periplasmic nitrate reductase precursor (EC 1.7.99.4); napB2 (Sputw3181_2104): Nitrate reductase cytochrome c550-type subunit; napC2 (Sputw3181_2103): Cytochrome c-type protein NapC.
- narQ-narP. Site: TACCTCTTAGGAGGTA at -162 (score 5.2). Genes: narQ (Sputw3181_3487): Nitrate/nitrite sensor protein NarQ (EC 2.7.3.-); narP (Sputw3181_3488): Nitrate/nitrite response regulator protein NarP, LuxR family.
- SO3058-SO3057-SO3056. Site: TACCTCTTTTTAGGTG at -77 (score 4.5). Genes: SO3058 (Sputw3181_1576): Flavocytochrome c, flavin subunit; SO3057 (Sputw3181_1577): Phenylalanine/histidine ammonia-lyase family protein; SO3056 (Sputw3181_1578): Flavocytochrome c, heme submit.
- ompW. Sites: TAACCCTTATTAGGTG at -242 (score 4.2); TACCTATAAGTGGGTA at -132 (score 4.6). Genes: ompW (Sputw3181_2709): Outer membrane protein W precursor.
- omp35. Site: TACCTCTTAAGTAGTA at -256 (score 5.1). Genes: omp35 (Sputw3181_3394): Outer membrane porin, predicted.
- napD-napA-napG-napH-napB. Site: TACCTCTTGTGAGGTA at -116 (score 4.9). Genes: napD (Sputw3181_0796): Periplasmic nitrate reductase component NapD; napA (Sputw3181_0795): Periplasmic nitrate reductase precursor (EC 1.7.99.4); napG (Sputw3181_0794): Periplasmic nitrate reductase, ferredoxin-type protein NapG; napH (Sputw3181_0793): Periplasmic nitrate reductase, polyferredoxin NapH; napB (Sputw3181_0792): Nitrate reductase cytochrome c550-type subunit.
- fccA. Site: TAACCCTTATTAAGTA at -42 (score 4.7). Genes: fccA (Sputw3181_3267): Fumarate reductase flavoprotein subunit (EC 1.3.99.1).
- omcA. Site: TACCCCTAAAGAAATA at -180 (score 5.1). Genes: omcA (Sputw3181_2622): Surface localized decaheme cytochrome c lipoprotein, OmcA.
- nrfA. Site: TACCTCCTAAGAGGTA at -95 (score 5.2). Genes: nrfA (Sputw3181_3486): Nitrite reductase, cytochrome c(552) (EC 1.7.2.2).
- SO3059. Site: CACCTAAAAAGAGGTA at -104 (score 4.2). Genes: SO3059 (Sputw3181_1575): Predicted transcriptional activator.
- mtrF. Site: TACCACTTTATAAGTA at -77 (score 4.9). Genes: mtrF (Sputw3181_2721): Decaheme cytochrome c MtrF.
- moaA-moaC-moaD-moaE-modA-modB-modC. Site: TACCTGTTTAGGGGTA at -134 (score 4.8). Genes: moaA (Sputw3181_0243): Molybdenum cofactor biosynthesis protein MoaA; moaC (Sputw3181_0244): Molybdenum cofactor biosynthesis protein MoaC; moaD (Sputw3181_0245): Molybdenum cofactor biosynthesis protein MoaD; moaE (Sputw3181_0246): Molybdenum cofactor biosynthesis protein MoaE; modA (Sputw3181_0247): Molybdenum ABC transporter, substrate-binding protein (TC 3.A.1.8.1); modB (Sputw3181_0248): Molybdenum ABC transporter, permease protein (TC 3.A.1.8.1); modC (Sputw3181_0249): Molybdenum ABC transporter, ATP-binding protein (TC 3.A.1.8.1).
- crp. Site: TAACTCGACAGAGTTA at -217 (score 3.7). Genes: crp (Sputw3181_3522): Cyclic AMP receptor protein, transcriptional regulator Crp.
- SO3141. Site: TATCTCTAAAGTAATA at -219 (score 4.4). Genes: SO3141 (Sputw3181_1501): Nonaheme cytochrome c lipoprotein.
- dnrN. Site: TACTCCCTAAGGAATA at -137 (score 4.6). Genes: dnrN (Sputw3181_3715): Nitric oxide-dependent regulator DnrN.
- mtrC-mtrA-mtrB. Site: TACCTCTTTAGAAATA at -204 (score 5.2). Genes: mtrC (Sputw3181_2623): Surface localized decaheme cytochrome c lipoprotein, MtrC; mtrA (Sputw3181_2624): Periplasmic decaheme cytochrome c, MtrA; mtrB (Sputw3181_2625): Outer membrane protein, MtrB.
